Complex: CUL4A-DDB1-EED complex
Species: Homo sapiens
Database: CORUM
Functions: proteasomal protein catabolic process
Cell line: HeLa cells
Purification: coimmunoprecipitation
Reference: PMID 17041588

Subunits (3):
- DDB1 (damage specific DNA binding protein 1): DNA damage-binding protein 1
- CUL4A (cullin 4A): Cullin-4A
- EED (embryonic ectoderm development): Polycomb protein EED
